MNXR168024: reaction in the MetaNetX namespace

Reaction: NADH + H(+) + 15-oxo-(5S,6R)-dihydroxy-(7E,9E,11Z)-eicosatrienoate = (5S,6R,15S)-trihydroxy-(7E,9E,11Z)-eicosatrienoate + NAD(+)
Mass and charge balanced.

The same reaction in each source database:
- Rhea 41596: 15-oxo-(5S,6R)-dihydroxy-(7E,9E,11Z)-eicosatrienoate + NADH + H(+) = (5S,6R,15S)-trihydroxy-(7E,9E,11Z)-eicosatrienoate + NAD(+)
